SynGO synapse annotation of Samd4a
GO-CAM causal activity model. Organism: Rattus norvegicus.
Rationale: Figure 3a,b: Cultured hippocampal neurons were immunostained for endogenous Smaug1 (SAMD4A), PSD95 (DLG4) and synapsin. Smaug1 partially co-localized with PSD95 in closer proximity than presynaptic marker protein synapsin. Figure 3e: Smaug1 and PSD95 were enriched in PSD biochemical fractions from adult hippocampus as compared to input lysate and Synaptoneurosomes.. Experimental description: M&M: "Hippocampal cultures were prepared as described previously (Banker and Goslin, 1998). In brief, hippocampi were dissected from Sprague Dawley rats at embryonic day 18 and digested with trypsin." antibody: anti-mammalian Smaug1, 1:300-1:1,000 (Baez and Boccaccio, 2005) PMID:16221671
Gene products: Samd4a

Annotated activities:
1. activity of Samd4a [cell fractionation, cell-based assay, confocal microscopy, immunodetection assay, qualitative western immunoblotting: PMID 22201125]
   occurs in: postsynaptic density (part of glutamatergic synapse (part of hippocampal formation)) [PMID 22201125]